Pathway figure: NFKB Mutations in Germinal Center B-Cell Lymphomas: Relation to NFKB Function in Normal B Cells
Paper: NF-κB Mutations in Germinal Center B-Cell Lymphomas: Relation to NF-κB Function in Normal B Cells. Laura Pasqualucci, et al. Biomedicines. 2022 Oct;10(10):2450. PMC9599362, F1
Candidate Homo sapiens genes, from OCR of the figure and alias matching: BCR, RELA, LTBR, RELB

Caption: NF-κB subunits and signaling pathways in B cells. Stimulation via cell surface receptors leads to activation of the IKK complex or NIK, the upstream regulators of the canonical and non-canonical NF-κB pathway, respectively (adaptor molecules not shown). In the canonical pathway, phosphorylation of IκB by IKKs causes its proteasomal degradation, thus releasing the NF-κB dimers RELA/p50 and c-REL/p50 for nuclear translocation. In the non-canonical pathway, NIK activates IKKα, which in turn induces the processing of the p100 inhibitor κB subunit to p52, thus releasing the NF-κB dimer RELB/p52 for nuclear translocation. Only RELA, c-REL and RELB contain transactivation domains that drive transcription of NF-κB target genes.
